Organism: Photorhabdus laumondii subsp. laumondii (strain DSM 15139 / CIP 105565 / TT01) (Photorhabdus luminescens subsp. laumondii)

Sub-pathway: AMP from IMP
Step 1 of 2: Adenylosuccinate synthetase 1, gene purA1 (plu0794), UniProt Q7N8D4, EC 6.3.4.4
  IMP + L-aspartate + GTP = N(6)-(1,2-dicarboxyethyl)-AMP + GDP + phosphate + 2 H(+) [RHEA:15753]
  Cofactors: Mg(2+)
  Location: Cytoplasm
  Evidence for the pathway: by sequence model
Step 1 of 2: Adenylosuccinate synthetase 2, gene purA2 (plu4577), UniProt Q7MAX9, EC 6.3.4.4
  IMP + L-aspartate + GTP = N(6)-(1,2-dicarboxyethyl)-AMP + GDP + phosphate + 2 H(+) [RHEA:15753]
  Cofactors: Mg(2+)
  Location: Cytoplasm
  Evidence for the pathway: by sequence model

Pathway: AMP biosynthesis via de novo pathway (purine metabolism) in Photorhabdus laumondii subsp. laumondii (strain DSM 15139 / CIP 105565 / TT01) (Photorhabdus luminescens subsp. laumondii).
